# 9alpha-copalyl-diphosphate diphosphate-lyase (9beta-pimara-7,15-diene-forming)
KEGG reaction R09117

Equation
9alpha-Copalyl diphosphate <=> 9beta-Pimara-7,15-diene + Diphosphate

Compounds
Diphosphate (C00013, H4P2O7)
9alpha-Copalyl diphosphate (C11902, C20H36O7P2)
9beta-Pimara-7,15-diene (C18225, C20H32)

Substrate-product pairs
9alpha-Copalyl diphosphate / 9beta-Pimara-7,15-diene (RC02434)

Pathways
Diterpenoid biosynthesis (map00904)
Biosynthesis of secondary metabolites (map01110)

Enzymes
syn-pimara-7,15-diene synthase (EC 4.2.3.35)

Orthologs
syn-pimara-7,15-diene synthase (KSL4, DTS2, K14046)

Cross-references
RHEA: 25563
